A KEGG ortholog group

Name of this ortholog: Na+-transporting NADH:ubiquinone oxidoreductase subunit D
KEGG ortholog K00349
Symbol: nqrD
EC: 7.2.1.1
